MARCHF6
Type: protein
Organism: Homo sapiens
Identifier: O60337
Protein name: E3 ubiquitin-protein ligase MARCHF6

Curated causal relations that act on it:
- Ub:E2 (complex: E2 conjugating enzyme, Ubiquitin) up-regulates the activity of MARCHF6 by ubiquitination.
  Evidence (PMID 34199813; Homo sapiens): The ubiquitination process is mediated sequentially by three classes of enzymes consisting of a Ub-activating enzyme E1, a Ub-conjugating enzyme E2, and a Ub ligase E3. Ub is first activated by E1 in an adenosine 5′-triphosphate (ATP)-dependent manner t